Coenzyme A biosynthesis in Helicobacter pylori (strain HPAG1)

Class: Cofactor biosynthesis

Sub-pathway: CoA from (R)-pantothenate
Step 1 of 5: Type III pantothenate kinase, gene coaX (HPAG1_0845), UniProt Q1CT10, EC 2.7.1.33
  (R)-pantothenate + ATP = (R)-4'-phosphopantothenate + ADP + H(+) [RHEA:16373]
  Cofactors: NH4(+), K(+)
  Location: Cytoplasm
  Function: Catalyzes the phosphorylation of pantothenate (Pan), the first step in CoA biosynthesis.
  Evidence for the pathway: by sequence model
Step 4 of 5: Phosphopantetheine adenylyltransferase, gene coaD (HPAG1_1438), UniProt Q1CRB7, EC 2.7.7.3
  (R)-4'-phosphopantetheine + ATP + H(+) = 3'-dephospho-CoA + diphosphate [RHEA:19801]
  Cofactors: Mg(2+)
  Location: Cytoplasm
  Function: Reversibly transfers an adenylyl group from ATP to 4'-phosphopantetheine, yielding dephospho-CoA (dPCoA) and pyrophosphate.
  Evidence for the pathway: by sequence model
